A compound

## Properties
  Formula: C14H22O
  Exact mass: 206.1671
  Mol weight: 206.32

## Classification
  Phytochemical compounds > Terpenoids > Sesquiterpenoids (C15) > Others

The compound described above: alpha-Irone
KEGG compound C09690
Also called: (+)-cis-alpha-Irone

## Comment
  (+)-trans-alpha-Irone

## Cross-references
  CAS: 35124-13-1
  PubChem: 11880
  ChEBI: 10284 229362
  KNApSAcK: C00003153
  NIKKAJI: J4.239K J65.765D
